Organism: Homo sapiens
Source: HPA subcellular, main location

Members (3):
CEP20, CSPP1, SSX2IP

Category: Basal body;Centriolar satellite;Centrosome